Asp-Phe (cpd34164) in ModelSEED biochemistry

formula C13H15N2O5, charge -1, mass 279.272; SMILES [NH3+][C@@H](CC(=O)[O-])C(=O)N[C@@H](Cc1ccccc1)C(=O)[O-]; InChIKey YZQCXOFQZKCETR-UWVGGRQHSA-M

Synonyms: L-aspartyl-L-phenylalanine

MetaCyc CPD-20351

Formed in:
- H2O + Aspartame <=> H+ + Methanol + Asp-Phe (rxn59139)
Consumed in:
- H2O + Asp-Phe <=> L-Aspartate + L-Phenylalanine (rxn60012)